Automatic matches of the figure's words to Homo sapiens gene names (unchecked): DEPTOR, RHEB, ECT, PRR5, TFEB, ULK1

Caption: Schematic diagram of the structure, upstream regulatory mechanisms, and downstream biological functions of mTORC1 and mTORC2. The figure shows the structural framework of the mTOR signaling system, including the core components of the two functional complexes: mTORC1 (mTOR, Raptor, DEPTOR, mLST8) and mTORC2 (mTOR, Sin1, PRR5, Rictor, mLST8); upstream regulatory pathways include the PI3K–AKT–TSC–Rheb axis (growth factors, hormones, and cytokines), the amino acid–Rag GTPases–lysosomal localization pathway (nutrient signals), and the AMPK–energy stress pathway (energy signals); downstream effector pathways include classic modules such as protein translation (S6K1, 4E-BP1), lipid metabolism, and autophagy inhibition (ULK1)
Paper: Viral-host interactions mediated by the mTOR signaling pathway. Zizhen Ming, et al. Cell Insight. 2026 Apr;5(2). PMC13080458, F1
Pathway figure: Structure, upstream regulatory mechanisms, and downstream biological functions of mTORC1 and mTORC2
